A KEGG ortholog group

[Functional classification]
- KEGG Orthology (KO) > Not Included in Pathway or Brite > Unclassified: signaling and cellular processes > Others

Name of this ortholog: phosphate transport system protein
KEGG ortholog K02039
Symbol: phoU

[Genes in model organisms]
- Escherichia coli K-12 MG1655: phoU
- Mycobacterium tuberculosis H37Rv: phoY2, phoY1
- Pseudomonas aeruginosa PAO1: phoU
- Synechocystis sp. PCC 6803: phoU

[Cross-references]
- COG: COG0704

[References]
- Surin BP et al. Purification of the phoU protein, a negative regulator of the pho regulon of Escherichia coli K-12. J Bacteriol 168:631-5 (1986) PMID:3536855
